Category: F-actin-capping protein alpha subunit
Organism: Homo sapiens
Source: UniProt family, family

Members (3):
1. CAPZA1, CAPZA2, CAPZA3